CACNB4 (calcium channel, voltage-dependent, beta 4 subunit)
Signalling relations curated in SPIKE. Organism: Homo sapiens.

- Interacts with: SYT1 (Y2H) [PMID 17145710]; TRO (Y2H) [PMID 17145710]; FASLG [PMID 19807924]; PTN (IP) [PMID 16169070, 16713569]; MAP1A (Y2H) [PMID 17145710]; MED31 (IP) [PMID 16169070]; TBL3 (IP) [PMID 16169070]